MetaCyc pathway class: Teichoic Acid Biosynthesis

ModelSEED biochemistry holds 87 reactions in this class.

Broader classes: Cell Wall Biosynthesis; Cell Structure Biosynthesis

Pathways whose reactions all fall in this class (7):
- 2-acetamido-4-amino-2,4,6-trideoxy-α-D-galactosyl-diphospho-ditrans,octacis-undecaprenol biosynthesis (4 reactions)
- poly(3-O-β-D-glucopyranosyl-N-acetylgalactosamine 1-phosphate) wall teichoic acid biosynthesis (12 reactions)
- poly(glycerol phosphate) wall teichoic acid biosynthesis (17 reactions)
- poly(ribitol phosphate) wall teichoic acid biosynthesis I (B. subtilis) (18 reactions)
- poly(ribitol phosphate) wall teichoic acid biosynthesis II (S. aureus) (22 reactions)
- type I lipoteichoic acid biosynthesis (S. aureus) (25 reactions)
- type IV lipoteichoic acid biosynthesis (S. pneumoniae) (23 reactions)